1,6-dihydro-beta-NADP (cpd31552) in ModelSEED biochemistry

formula C21H26N7O17P3, charge -4, mass 741.394; SMILES NC(=O)C1=CN([C@@H]2O[C@H](COP(=O)([O-])OP(=O)([O-])OC[C@H]3O[C@@H](n4cnc5c(N)ncnc54)[C@H](OP(=O)([O-])[O-])[C@@H]3O)[C@@H](O)[C@H]2O)CC=C1; InChIKey UADKDCHYFVMAQG-NNYOXOHSSA-J

Synonyms: 6-dihydro-nicotinamide adenine dinucleotide phosphate; 6DHNADP

MetaCyc CPD-18084; ChEBI 88139

Formed in:
- NADP + Donor-H2 <=> H+ + Acceptor + 1,6-dihydro-beta-NADP (rxn40556)
- NADPH <=> 1,6-dihydro-beta-NADP (rxn44437)
Consumed in:
- O2 + H+ + 1,6-dihydro-beta-NADP => NADP + H2O2 (rxn41671, EC 1.6.3.5)